MNXR145587: L Methionine S oxide exchange

Reaction: L-methionine S-oxide [side 1] = L-methionine S-oxide [side 2]
Mass and charge balanced. Transport between compartments.

The same reaction in each source database:
- BiGG EX_metox_e (L Methionine S oxide exchange): L Methionine S oxide C5H11NO3S [model boundary] = L Methionine S oxide C5H11NO3S [extracellular]
- ModelSEED rxn08915 (L-methionine S-oxide diffusion (extracellular); L-methionine S-oxide diffusion; METSOX1tex): L-Methionine Sulfoxide [inside] = L-Methionine Sulfoxide [outside]
- VMH METSOX_R_Ltex: L-methionine-R-sulfoxide [extracellular] => L-methionine-R-sulfoxide [periplasm]
